Reaction: H2O + 2,4-Dihydroxy-6-amino-1,3,5-triazine <-> NH3 + Cyanuric acid (SABIO-RK)
Pathways: Atrazine degradation; Microbial metabolism in diverse environments
KEGG Reaction: R06967